Idh3b (MGI:MGI:2158650)
Organism: Mus musculus
Type: Gene Ontology causal activity model

Other statements:
- Idh3b (located in mitochondrion (part of brain)) [high throughput direct assay: PMID 14651853]
- Idh3b (located in mitochondrion (part of heart)) [high throughput direct assay: PMID 14651853]
- Idh3b (located in mitochondrion (part of liver)) [high throughput direct assay: PMID 14651853]
- Idh3b (located in mitochondrion (part of metanephros)) [high throughput direct assay: PMID 14651853]
- Idh3b (located in mitochondrion) [high throughput direct assay: PMID 18614015]